RHEA:21680: hydroxyphytanate oxidase

Enzyme classification: EC 1.1.3.27, hydroxyphytanate oxidase
Equation: (2S)-2-hydroxyphytanate + O2 = 2-oxophytanate + H2O2
Left side:
- (2S)-2-hydroxyphytanate: CHEBI:58398; formula C20H39O3, charge -1; SMILES CC(C)CCCC(C)CCCC(C)CCCC(C)[C@H](O)C(=O)[O-]
- O2 [dioxygen]: CHEBI:15379; formula O2, charge 0; SMILES O=O
Right side:
- 2-oxophytanate: CHEBI:58400; formula C20H37O3, charge -1; SMILES CC(C)CCCC(C)CCCC(C)CCCC(C)C(=O)C(=O)[O-]
- H2O2 [hydrogen peroxide]: CHEBI:16240; formula H2O2, charge 0; SMILES OO
Reaction SMILES (left to right): CC(C)CCCC(C)CCCC(C)CCCC(C)[C@H](O)C(=O)[O-].O=O>>CC(C)CCCC(C)CCCC(C)CCCC(C)C(=O)C(=O)[O-].[H]OO[H]
Status: approved, chemically balanced.
Gene Ontology function: GO:0047996 (2S)-2-hydroxyphytanate oxidase activity
Cross-references: MetaCyc HYDROXYPHYTANATE-OXIDASE-RXN; KEGG R07151
Specific form of: a (2S)-2-hydroxycarboxylate + O2 = a 2-oxocarboxylate + H2O2 (RHEA:16789)

Literature: PMID:3288289
